Curated chemical-gene interactions, Comparative Toxicogenomics Database
Organism: Mus musculus

The compound results in increased expression of protein:
- Gclc, Gsr, Hmox1, Nfe2l2, Nqo1 (PMID 22746536)

The compound results in increased expression of mRNA:
- Gclc, Gclm, Gsr, Hmox1 (PMID 22746536)

Interactions in context:
- the compound inhibits the reaction [1-Methyl-4-phenyl-1,2,3,6-tetrahydropyridine results in increased expression of CCL2 mRNA] (PMID 22746536)
- the compound inhibits the reaction [1-Methyl-4-phenyl-1,2,3,6-tetrahydropyridine results in increased expression of CD68 mRNA] (PMID 22746536)
- NFE2L2 gene mutant form inhibits the reaction [the compound results in increased expression of GCLC mRNA] (PMID 22746536)
- NFE2L2 gene mutant form inhibits the reaction [the compound results in increased expression of GCLM mRNA] (PMID 22746536)
- NFE2L2 gene mutant form inhibits the reaction [the compound results in increased expression of GSR mRNA] (PMID 22746536)
- NFE2L2 gene mutant form inhibits the reaction [the compound results in increased expression of HMOX1 mRNA] (PMID 22746536)
- the compound inhibits the reaction [1-Methyl-4-phenyl-1,2,3,6-tetrahydropyridine results in increased expression of TNF mRNA] (PMID 22746536)

Effects on cell and tissue processes:
- the compound inhibits the reaction [1-Methyl-4-phenyl-1,2,3,6-tetrahydropyridine results in increased microglial cell activation], in Microglia, Cells (PMID 22746536)
- the compound inhibits the reaction [1-Methyl-4-phenyl-1,2,3,6-tetrahydropyridine results in increased neuron death], in Substantia Nigra, Neurons (PMID 22746536)

Compound: (2-cyano-3,12-dioxooleana-1,9-dien-28-oic acid) trifluoroethylamide (MeSH C568680)
